Pathway figure: Hippo Pathway in Regulating Drug Resistance of Glioblastoma
Paper: Hippo Pathway in Regulating Drug Resistance of Glioblastoma. Giacomo Casati, et al. Int J Mol Sci. 2021 Dec;22(24):13431. PMC8705144, F1
Automatic matches of the figure's words to Homo sapiens gene names (unchecked): NF2, SAV1, MST1, LATS1, LATS2, SAMD9L

Caption: TAMs recruitment and polarization from M1 to M2 are triggered by the Hippo pathway. Nuclear localization of YAP/TAZ promote the activation of a large amount of inflammatory cytokines which attract TAMs. The M2 phenotype polarization cause migration, proliferation and favor TAMs recruitment. Created with Biorender.com.
